1-(9Z,12Z,15Z-octadecatrienoyl)-sn-glycero-3-phospho-(1'-sn-glycerol) (cpd25204) in ModelSEED biochemistry

formula C24H42O9P, charge -1, mass 506.0; SMILES CC/C=C\C/C=C\C/C=C\CCCCCCCC(=O)OC[C@@H](O)COP(=O)([O-])OC[C@@H](O)CO; InChIKey AZCURGXIIHFART-RDJXZBMQSA-M

Synonyms: 1-18:3-lysoPG; 1-18:3-lysophosphatidylglycerol; 1-alpha-linolenoyl-sn-glycero-3-phospho-(1'-sn-glycerol)

MetaCyc CPD-8367

Formed in:
- H2O [inside] + ATP [inside] + 1-(9Z,12Z,15Z-octadecatrienoyl)-sn-glycero-3-phospho-(1'-sn-glycerol) [inside] => ADP [inside] + Phosphate [inside] + H+ [inside] + 1-(9Z,12Z,15Z-octadecatrienoyl)-sn-glycero-3-phospho-(1'-sn-glycerol) [outside] (rxn18295, EC 3.6.3.1)